Organism: Homo sapiens
Source: OmniPath curated transcription factor targets

Targets, with the resources that list them (3):
- LAMB2 (laminin subunit beta 2): CollecTRI, SIGNOR; PMID 10835276
- DSG4 (desmoglein 4): CollecTRI, DoRothEA, GEREDB, SIGNOR, TRRUST; PMID 19683850
- SPI1 (Spi-1 proto-oncogene): CollecTRI, DoRothEA, TRRUST; PMID 18076876

Transcription factor: HOXC13 (homeobox C13)
